Organism: Actinobacillus succinogenes (strain ATCC 55618 / DSM 22257 / CCUG 43843 / 130Z)

Sub-pathway: L-leucine from 3-methyl-2-oxobutanoate
Step 2 of 4: 3-isopropylmalate dehydratase large subunit, gene leuC (Asuc_1909), UniProt A6VQL0, EC 4.2.1.33
  (2R,3S)-3-isopropylmalate = (2S)-2-isopropylmalate [RHEA:32287]
  Cofactors: [4Fe-4S] cluster
  Function: Catalyzes the isomerization between 2-isopropylmalate and 3-isopropylmalate, via the formation of 2-isopropylmaleate.
  Evidence for the pathway: by sequence model
Step 2 of 4: 3-isopropylmalate dehydratase small subunit, gene leuD (Asuc_1910), UniProt A6VQL1, EC 4.2.1.33
  (2R,3S)-3-isopropylmalate = (2S)-2-isopropylmalate [RHEA:32287]
  Function: Catalyzes the isomerization between 2-isopropylmalate and 3-isopropylmalate, via the formation of 2-isopropylmaleate.
  Evidence for the pathway: by sequence model

Pathway: L-leucine biosynthesis (amino-acid biosynthesis) in Actinobacillus succinogenes (strain ATCC 55618 / DSM 22257 / CCUG 43843 / 130Z).
